Reaction: L-histidine (MNXM1107769) [side 1] + L-methionine (MNXM738804) [side 2] = L-histidine (MNXM1107769) [side 2] + L-methionine (MNXM738804) [side 1]
Mass and charge balanced. Transport between compartments.
Compounds:
- L-histidine (MNXM1107769; chebi:57595), C6H9N3O2, charge 0, SMILES [NH3+][C@@H](CC1=CNC=N1)C(=O)[O-]
- L-methionine (MNXM738804; chebi:57844), C5H11NO2S, charge 0, SMILES CSCC[C@H]([NH3+])C(=O)[O-]

The same reaction in each source database:
- BiGG: L-Histidine [cytosol] + L-Methionine [extracellular] = L-Methionine [cytosol] + L-Histidine [extracellular]
- VMH: L-methionine [cytosol] + L-histidine [extracellular] => L-histidine [cytosol] + L-methionine [extracellular]

Names: Amino Acid-Polyamine-Organocation (APC)
EC numbers: 2.A.3.8.15
Source identifiers: BiGG r2044, VMH r2044
MetaNetX MNXR105953
